Kinetic measurements of one enzymatic reaction
Homo sapiens: hydroxylysine kinase (EC 2.7.1.81), HYKK (A2RU49). Source: Molecular identification of hydroxylysine kinase and of ammoniophospholyases acting on 5-phosphohydroxy-L-lysine and phosphoethanolamine (PMID 22241472).
  - forward direction; tissue kidney; recombinant; 30 °C; Km(5-Hydroxy-L-lysine) 7.6e-06 ± 1e-07 M, Vmax 8.167e-06 ± 1.667e-07 mol s^-1 g^-1, concentration(GTP) 0.0002 M, concentration(5-Hydroxy-L-lysine) 0 to 0.001 M, concentration(unknown compound) 0.0025 mg/ml, kcat/Km(5-Hydroxy-L-lysine) 4.5e+04 M^-1 s^-1
  - forward direction; tissue kidney; recombinant; 30 °C; kcat/Km(GTP) 1.1e+05 M^-1 s^-1, concentration(5-Hydroxy-L-lysine) 0.0005 M, concentration(unknown compound) 0.0025 mg/ml, Km(GTP) 3.5e-06 ± 1.1e-06 M, concentration(GTP) 0 to 2.5e-05 M, Vmax 9.5e-06 ± 5e-07 mol s^-1 g^-1
Rattus norvegicus: hydroxylysine kinase (EC 2.7.1.81). Source: The partial purification and properties of hydroxylysine kinase from rat liver (PMID 4621658).
  - forward direction; tissue liver; cofactor Mg2+; pH 8, 37 °C; Km(5-Hydroxy-L-lysine) 5.6e-06 M, concentration(5-Hydroxy-L-lysine) 4e-05 M, concentration(Mg2+) 0.001 M, concentration(GTP) 0.001 M

Reaction: GTP + 5-Hydroxy-L-lysine <-> GDP + 5-Phosphonooxy-L-lysine (SABIO-RK)